Pathway figure: Proposed interaction induced by azithromycin (AZM) is depicted
Paper: Azithromycin polarizes macrophages to an M2 phenotype via inhibition of the STAT1 and NF-κB signaling pathways. Dalia Haydar, et al. J Immunol. ;203(4):1021-1030. PMC6684391, F6
Text mining of the figure suggests these Homo sapiens genes: IFNG, TLR4, JAK1, TYK2, MYD88, STAT1, RELA, IL1B, IL6

Caption: The proposed interaction induced by azithromycin (AZM) is depicted. Azithromycin inhibits IFNγ-induced STAT-1 activation as well as inhibiting LPS mediated NF-κB activation. The nuclear translocation of p65 that results in pro-inflammatory gene transcription is inhibited by azithromycin. This is due, in part, to sustained IκBα levels at higher azithromycin concentrations, likely stemming from decreased kinase activity of IKKβ. Because p65 nuclear translocation is inhibited at time zero and at low azithromycin concentrations, additional mechanisms are likely at work. Increased total IKKβ is in part caused by a loss of negative feedback which otherwise shuts down the inflammatory signal by decreasing IKKβ production through decreased IKKβ gene expression. Accumulated IKKβ protein cross-inhibits the STAT-1 signaling pathway by decreasing STAT-1 phosphorylation thereby decreasing the associated pro-inflammatory gene transcription and increasing the expression of the M2-associated proteins including arginase-1.
